SIRT6 Activator UBCS039 Inhibits Thioacetamide-Induced Hepatic Injury In Vitro and In Vivo
SIRT6 Activator UBCS039 Inhibits Thioacetamide-Induced Hepatic Injury In Vitro and In Vivo. Fangzhou Jiao, et al. Front Pharmacol. 2022;13:837544. PMC9065480, F9

Schematic showing the benefit of SIRT6 on TAA-induced ALF mice. The protective effect of SIRT6 includes 1) upregulation of SIRT6 inhibiting inflammatory response by suppressing the NF-κB pathway and 2) upregulation of SIRT6 inhibiting oxidative stress by regulating the Nrf2/HO-1 pathway.

Possible Homo sapiens genes, matched automatically to the figure's text: IRF6, NFKBIA, RELA, SYT1, GORASP1, WNK1, NFKB1, TNF, SIRT6, GABPA, NFE2L2, HMOX1
